Organism: Desulforudis audaxviator (strain MP104C)

Regulator: Arginine repressor, gene argR (Daud_1030), UniProt B1I3J9
  Location: Cytoplasm
  Function: Regulates arginine biosynthesis genes.

Sub-pathway: N(2)-acetyl-L-ornithine from L-glutamate
Step 3 of 4: N-acetyl-gamma-glutamyl-phosphate reductase, gene argC (Daud_0339), UniProt B1I1C5, EC 1.2.1.38
  N-acetyl-L-glutamate 5-semialdehyde + phosphate + NADP(+) = N-acetyl-L-glutamyl 5-phosphate + NADPH + H(+) [RHEA:21588]
  Location: Cytoplasm
  Function: Catalyzes the NADPH-dependent reduction of N-acetyl-5-glutamyl phosphate to yield N-acetyl-L-glutamate 5-semialdehyde.
  Evidence for the pathway: by sequence model

Sub-pathway: carbamoyl phosphate from bicarbonate
Step 1 of 1: Carbamoyl phosphate synthase large chain, gene carB (Daud_1302), UniProt B1I4M8, EC 6.3.4.16, 6.3.5.5
  hydrogencarbonate + L-glutamine + 2 ATP + H2O = carbamoyl phosphate + L-glutamate + 2 ADP + phosphate + 2 H(+) [RHEA:18633]
  hydrogencarbonate + NH4(+) + 2 ATP = carbamoyl phosphate + 2 ADP + phosphate + 2 H(+) [RHEA:18029]
  Cofactors: Mg(2+), Mn(2+)
  Evidence for the pathway: by sequence model

Sub-pathway: L-arginine from L-ornithine and carbamoyl phosphate
Step 3 of 3: Argininosuccinate lyase, gene argH (Daud_0345), UniProt B1I1D1, EC 4.3.2.1
  2-(N(omega)-L-arginino)succinate = fumarate + L-arginine [RHEA:24020]
  Location: Cytoplasm
  Evidence for the pathway: by sequence model

Pathway: L-arginine biosynthesis (amino-acid biosynthesis) in Desulforudis audaxviator (strain MP104C).
